Organism: Saccharomyces cerevisiae S288C
Assembly: Hetero 49-mer

Components:
RPL28 (Large ribosomal subunit protein uL15, UniProt P02406), 1 copy
RPL39 (Large ribosomal subunit protein eL39, UniProt P04650), 1 copy
RPP0 (Large ribosomal subunit protein uL10, UniProt P05317), 1 copy
RPL29 (Large ribosomal subunit protein eL29, UniProt P05747), 1 copy
RPL30 (Large ribosomal subunit protein eL30, UniProt P14120), 1 copy
RPL3 (Large ribosomal subunit protein uL3, UniProt P14126), 1 copy
RPL5 (Large ribosomal subunit protein uL18, UniProt P26321), 1 copy
RPL32 (Large ribosomal subunit protein eL32, UniProt P38061), 2 copies
RPL10 (Large ribosomal subunit protein uL16, UniProt P41805), 1 copy
RPL38 (Large ribosomal subunit protein eL38, UniProt P49167), 1 copy
RNA URS00001BF64E_559292, 1 copy
RNA URS000055688D_559292, 1 copy
RNA URS000061F377_559292, 1 copy
one of RPL36B (Large ribosomal subunit protein eL36B, UniProt O14455), RPL36A (Large ribosomal subunit protein eL36A, UniProt P05745), 1 copy
one of RPP2B (Large ribosomal subunit protein P2B, UniProt P02400), RPP2A (Large ribosomal subunit protein P2A, UniProt P05319), 1 copy
one of RPL24A (Large ribosomal subunit protein eL24A, UniProt P04449), RPL24B (Large ribosomal subunit protein eL24B, UniProt P24000), 1 copy
one of RPP1A (Large ribosomal subunit protein P1A, UniProt P05318), RPP1B (Large ribosomal subunit protein P1B, UniProt P10622), 1 copy
one of RPL7A (Large ribosomal subunit protein uL30A, UniProt P05737), RPL7B (Large ribosomal subunit protein uL30B, UniProt Q12213), 1 copy
one of RPL9A (Large ribosomal subunit protein uL6A, UniProt P05738), RPL9B (Large ribosomal subunit protein uL6B, UniProt P51401), 1 copy
one of RPL17A (Large ribosomal subunit protein uL22A, UniProt P05740), RPL17B (Large ribosomal subunit protein uL22B, UniProt P46990), 1 copy
one of RPL26A (Large ribosomal subunit protein uL24A, UniProt P05743), RPL26B (Large ribosomal subunit protein uL24B, UniProt P53221), 1 copy
one of RPL33A (Large ribosomal subunit protein eL33A, UniProt P05744), RPL33B (Large ribosomal subunit protein eL33B, UniProt P41056), 1 copy
one of RPL15A (Large ribosomal subunit protein eL15A, UniProt P05748), RPL15B (Large ribosomal subunit protein eL15B, UniProt P54780), 1 copy
one of RPL11A (Large ribosomal subunit protein uL5A, UniProt P0C0W9), RPL11B (Large ribosomal subunit protein uL5B, UniProt Q3E757), 1 copy
one of RPL27A (Large ribosomal subunit protein eL27A, UniProt P0C2H6), RPL27B (Large ribosomal subunit protein eL27B, UniProt P0C2H7), 1 copy
one of RPL31A (Large ribosomal subunit protein eL31A, UniProt P0C2H8), RPL31B (Large ribosomal subunit protein eL31B, UniProt P0C2H9), 1 copy
one of RPL40B (Ubiquitin-ribosomal protein eL40B fusion protein, UniProt P0CH09), 1 copy
one of RPL20A (Large ribosomal subunit protein eL20A, UniProt P0CX23), RPL20B (Large ribosomal subunit protein eL20B, UniProt P0CX24), 1 copy
one of RPL43A (Large ribosomal subunit protein eL43A, UniProt P0CX25), 1 copy
one of RPL42A (Large ribosomal subunit protein eL42A, UniProt P0CX27), 1 copy
one of RPL23A (Large ribosomal subunit protein uL14A, UniProt P0CX41), RPL23B (Large ribosomal subunit protein uL14B, UniProt P0CX42), 1 copy
one of RPL1A (Large ribosomal subunit protein uL1A, UniProt P0CX43), RPL1B (Large ribosomal subunit protein uL1B, UniProt P0CX44), 1 copy
one of RPL2B (Large ribosomal subunit protein uL2B, UniProt P0CX46), RPL2A (Large ribosomal subunit protein uL2A, UniProt P0CX45), 1 copy
one of RPL18B (Large ribosomal subunit protein eL18B, UniProt P0CX50), RPL18A (Large ribosomal subunit protein eL18A, UniProt P0CX49), 1 copy
one of RPL12A (Large ribosomal subunit protein uL11A, UniProt P0CX53), RPL12B (Large ribosomal subunit protein uL11B, UniProt P0CX54), 1 copy
one of RPL19A (Large ribosomal subunit protein eL19A, UniProt P0CX82), RPL19B (Large ribosomal subunit protein eL19, UniProt P0CX83), 1 copy
one of RPL35A (Large ribosomal subunit protein uL29A, UniProt P0CX84), RPL35B (Large ribosomal subunit protein uL29B, UniProt P0CX85), 1 copy
one of RPL41A (Small ribosomal subunit protein eS32A, UniProt P0CX86), 1 copy
one of RPL4A (Large ribosomal subunit protein uL4A, UniProt P10664), RPL4B (Large ribosomal subunit protein uL4B, UniProt P49626), 1 copy
one of RPL8A (Large ribosomal subunit protein eL8A, UniProt P17076), RPL8B (Large ribosomal subunit protein eL8B, UniProt P29453), 1 copy
one of RPL16A (Large ribosomal subunit protein uL13A, UniProt P26784), RPL16B (Large ribosomal subunit protein uL13B, UniProt P26785), 1 copy
one of RPL14A (Large ribosomal subunit protein eL14A, UniProt P36105), RPL14B (Large ribosomal subunit protein eL14B, UniProt P38754), 1 copy
one of RPL37A (Large ribosomal subunit protein eL37A, UniProt P49166), RPL37B (Large ribosomal subunit protein eL37B, UniProt P51402), 1 copy
one of RPL22B (Large ribosomal subunit protein eL22B, UniProt P56628), RPL22A (Large ribosomal subunit protein eL22A, UniProt P05749), 1 copy
one of RPL34A (Large ribosomal subunit protein eL34A, UniProt P87262), RPL34B (Large ribosomal subunit protein eL34B, UniProt P40525), 1 copy
one of RPL6A (Large ribosomal subunit protein eL6A, UniProt Q02326), RPL6B (Large ribosomal subunit protein eL6B, UniProt P05739), 1 copy
one of RPL21A (Large ribosomal subunit protein eL21A, UniProt Q02753), RPL21B (Large ribosomal subunit protein eL21B, UniProt Q12672), 1 copy
one of RPL13A (Large ribosomal subunit protein eL13A, UniProt Q12690), RPL13B (Large ribosomal subunit protein eL13B, UniProt P40212), 1 copy

Evidence: biological system reconstruction evidence based on inference from background scientific knowledge used in manual assertion (ECO:0005547)

Complex: 60S cytosolic large ribosomal subunit
Complex Portal accession: CPX-1601
Also called: LSU

Component of the ribosome, the site of protein biosynthesis resulting from translation of messenger RNA (mRNA). Responsible for the catalytic activity of the ribosome, the peptidyltransferase activity required to catalyze peptide bond formation. The nascent polypeptides leave the ribosome through a tunnel in the LSU and interact with protein factors that function in enzymatic processing, targeting, and the membrane insertion of nascent chains at the exit of the ribosomal tunnel.

Properties: Due to genome duplication, believed to have been caused by two different ancestral species mating followed by substantial losses of duplicated genes through degenerative processes, the 46 different proteins of the large ribosomal subunit are encoded by 81 genes. It has been suggested that, for each duplicated gene, one ribosomal protein gene (RPG) may provide most of the expressed transcript needed for growth under normal condition, while the other provides the extra RP protein amounts and/or function needed for optimum growth in response to a changing environment. A distinct lateral protuberance called the stalk is located on the large ribosomal subuniit and plays a central role in the ribosome-mediated stimulation of translation factor-dependent GTP hydrolysis. The 5 acidic ribosomal P-proteins form the pentameric stalk.

Gene Ontology: cytosolic large ribosomal subunit (GO:0022625); cytoplasmic translation (GO:0002181); cytoplasm (GO:0005737); translation regulator activity (GO:0045182); peptidyltransferase activity (GO:0000048)